Ortholog: type II protein arginine methyltransferase
KEGG ortholog K02516
Symbol: PRMT5, HSL7
EC: 2.1.1.320

Reactions catalysed
S-Adenosyl-L-methionine + Protein-L-arginine <=> S-Adenosyl-L-homocysteine + Protein N(omega)-methyl-L-arginine (R11216)
S-Adenosyl-L-methionine + Protein N(omega)-methyl-L-arginine <=> S-Adenosyl-L-homocysteine + Protein N(omega),N(omega)'-dimethyl-L-arginine (R11218)
2 S-Adenosyl-L-methionine + Protein-L-arginine <=> 2 S-Adenosyl-L-homocysteine + Protein N(omega),N(omega)'-dimethyl-L-arginine (R11220)

Pathways
MAPK signaling pathway - yeast (map04011)
Cell cycle - yeast (map04111)

Functional classification
KEGG Orthology (KO) > Brite Hierarchies > Protein families: genetic information processing > Spliceosome
KEGG Orthology (KO) > Brite Hierarchies > Protein families: genetic information processing > Chromosome and associated proteins
Enzymes > 2. Transferases > 2.1  Transferring one-carbon groups > 2.1.1  Methyltransferases > 2.1.1.320  type II protein arginine methyltransferase
Spliceosome > Other splicing related proteins > Spliceosome associated proteins (SAPs) > Other SAPs
Chromosome and associated proteins > Eukaryotic type > Histone modification proteins > HMTs (histone methyltransferases) > PRMTs (protein arginine metyltransferases)
Chromosome and associated proteins > Eukaryotic type > Histone modification proteins > HMT complexes > CHTOP-methylosome complex

Genes in model organisms
Homo sapiens (human): PRMT5
Mus musculus (house mouse): Prmt5
Drosophila melanogaster (fruit fly): csul
Caenorhabditis elegans (nematode): prmt-5
Saccharomyces cerevisiae (budding yeast): HSL7
Arabidopsis thaliana (thale cress): SKB1
Rattus norvegicus (rat): Prmt5
Danio rerio (zebrafish): prmt5
Schizosaccharomyces pombe (fission yeast): skb1
Oryza sativa japonica (Japanese rice): PRMT5

Cross-references
GO: 0016274

References
Meister G et al. Methylation of Sm proteins by a complex containing PRMT5 and the putative U snRNP assembly factor pICln. Curr Biol 11:1990-4 (2001) doi:10.1016/S0960-9822(01)00592-9
McMillan JN et al. The morphogenesis checkpoint in Saccharomyces cerevisiae: cell cycle control of Swe1p degradation by Hsl1p and Hsl7p. Mol Cell Biol 19:6929-39 (1999) doi:10.1128/MCB.19.10.6929
Antonysamy S et al. Crystal structure of the human PRMT5:MEP50 complex. Proc Natl Acad Sci U S A 109:17960-5 (2012) doi:10.1073/pnas.1209814109
